# neuropilins
Organism: Homo sapiens
Source: HPMR, functional category of intercellular communication
Parent category: receptor

Members (2):
NRP1, NRP2